LINC01690 (Homo sapiens): relations recorded in Comparative Toxicogenomics Database

LINC01690 is affected by sodium arsenite [PMID 29301061].